A KEGG ortholog group

Pathways
* Hippo signaling pathway - fly (map04391)
* Cadherin signaling (map04519)

Diseases
* RERE-related neurodevelopmental syndrome (H02305)

Functional classification
* KEGG Orthology (KO) > Brite Hierarchies > Protein families: genetic information processing > Transcription factors
* Transcription factors > Eukaryotic type > Zinc finger > Cys4 GATA-factors

Name of this ortholog: arginine-glutamic acid dipeptide repeats protein
KEGG ortholog K05628
Symbol: RERE

Genes in model organisms
* Homo sapiens (human): RERE
* Mus musculus (house mouse): Rere
* Drosophila melanogaster (fruit fly): Gug
* Caenorhabditis elegans (nematode): egl-27
* Rattus norvegicus (rat): Rere
* Danio rerio (zebrafish): rerea, rereb

References
* Waerner T et al. Human RERE is localized to nuclear promyelocytic leukemia oncogenic domains and enhances apoptosis. Cell Growth Differ 12:201-10 (2001)
